Alternate Carbon Metabolism in Blattabacterium cuenoti
Subsystem of Ponce-de-Léon2013 - Genome scale metabolic model for Blattabacterium cuenoti (iMP240) (BioModels MODEL1311070000), a genome-scale metabolic model of Blattabacterium cuenoti. It holds 1 reaction and 1 gene.

- ATP_C10H12N5O13P3 + Glycerol_C3H8O3 -> ADP_C10H12N5O10P2 + Glycerol 3-phosphate_C3H7O6P + H+_H in the cytosol. glycerol kinase (EC 2.7.1.30), encoded by BLBBGE_459.